CD7 (Homo sapiens): relations recorded in Comparative Toxicogenomics Database

CD7 is affected by 2,3,7,8-tetrachlorodibenzodioxine [PMID 20106945, 21632981, 32109520, 33387578]; Resveratrol [PMID 23557933]; aflatoxin B1 [PMID 28458013, 30157460]; benzene [PMID 19162166]; benzo[a]pyrene [PMID 22316170]; bisphenol A [PMID 30903817]; calcitriol [PMID 21592394]; paracetamol [PMID 26690555, 33387578]; quercetin [PMID 21632981]; testosterone [PMID 21592394]; triclosan [PMID 30510588]; valproic acid [PMID 29154799].